A mathematical model

Component h1
  values: h1 = 0.8
  d(h1)/dtime = phi3_c1 * (1 - h1) - phi1_c1 * phi2_c1 * h1 * p / (phi1_c1 * p + phi_1_c1)
Component h2
  values: h2 = 0.1
  d(h2)/dtime = phi3_c2 * (1 - h2) - phi1_c2 * phi2_c2 * h2 * p / (phi1_c2 * p + phi_1_c2)
Component phi
  phi1_c1 = r2 * c1 / (R1 + c1)
  phi_1_c1 = k1 / (R3 + c1)
  phi2_c1 = (k2 + r4 * c1) / (R3 + c1)
  phi3_c1 = k3 / (R5 + c1)
  phi1_c2 = r2 * c2 / (R1 + c2)
  phi_1_c2 = k1 / (R3 + c2)
  phi2_c2 = (k2 + r4 * c2) / (R3 + c2)
  phi3_c2 = k3 / (R5 + c2)
Component j_pump
  j_pump_c1 = Vp * c1^2 / (Kp^2 + c1^2)
  j_pump_c2 = Vp * c2^2 / (Kp^2 + c2^2)
Component j_receptor
  j_receptor_c1 = kf * (p * h1 * phi1_c1 / (phi1_c1 * p + phi_1_c1))^4
  j_receptor_c2 = kf * (p * h2 * phi1_c2 / (phi1_c2 * p + phi_1_c2))^4
Component j_diffusion
  j_diffusion = D * (c2 - c1)
Component c1
  values: c1 = 0.3 micro molar
  d(c1)/dtime = j_receptor_c1 - j_pump_c1 + j_leak + j_diffusion
Component c2
  values: c2 = 0.1 micro molar
  d(c2)/dtime = j_receptor_c2 - j_pump_c2 + j_leak + j_diffusion
Component model_parameters
  values: kf = 28 micro molar per second, Vp = 1.2 micro molar per second, R5 = 1.6 micro molar, R3 = 50 micro molar, r2 = 100 second order rate, R1 = 6 micro molar, j_leak = 0.2 micro molar per second, Kp = 0.18 micro molar, k2 = 26.5 micro molar per second, k1 = 44 micro molar per second, r4 = 20 per second, k3 = 1.6 micro molar per second, p = 0.2778 micro molar, D = 0.01 per second

This is A Bifurcation Analysis of Two Coupled Calcium Oscillators (CellML model, repository biosimulations/biosimulations-physiome).

Publication: PMID 12779457

This CellML model runs in both OpenCell and COR to produce an oscillating output similar to that from the original published model. The units have been checked and they are consistent.
ABSTRACT: In many cell types, asynchronous or synchronous oscillations in the concentration of intracellular free calcium occur in adjacent cells that are coupled by gap junctions. Such oscillations are believed to underlie oscillatory intercellular calcium waves in some cell types, and thus it is important to understand how they occur and are modified by intercellular coupling. Using a previous model of intracellular calcium oscillations in pancreatic acinar cells, this article explores the effects of coupling two cells with a simple linear diffusion term. Depending on the concentration of a signal molecule, inositol (1,4,5)-trisphosphate, coupling two identical cells by diffusion can give rise to synchronized in-phase oscillations, as well as different-amplitude in-phase oscillations and same-amplitude antiphase oscillations. Coupling two nonidentical cells leads to more complex behaviors such as cascades of period doubling and multiply periodic solutions. This study is a first step towards understanding the role and significance of the diffusion of calcium through gap junctions in the coordination of oscillatory calcium waves in a variety of cell types.
The original paper reference is cited below:
A bifurcation analysis of two coupled calcium oscillators, Michael Bindschadler and James Sneyd, 2001, CHAOS, 11, 237-246. PubMed ID: 12779457